Organism: Shigella boydii serotype 4 (strain Sb227)

Sub-pathway: D-ribose 5-phosphate from D-ribulose 5-phosphate (non-oxidative stage)
Step 1 of 1: Ribose-5-phosphate isomerase A, gene rpiA (SBO_3079), UniProt Q31WH4, EC 5.3.1.6
  aldehydo-D-ribose 5-phosphate = D-ribulose 5-phosphate [RHEA:14657]
  Evidence for the pathway: by sequence model

Sub-pathway: D-glyceraldehyde 3-phosphate and beta-D-fructose 6-phosphate from D-ribose 5-phosphate and D-xylulose 5-phosphate (non-oxidative stage)
Step 2 of 3: Transaldolase, gene tal (SBO_0009), UniProt Q326L3, EC 2.2.1.2
  D-sedoheptulose 7-phosphate + D-glyceraldehyde 3-phosphate = D-erythrose 4-phosphate + beta-D-fructose 6-phosphate [RHEA:17053]
  Location: Cytoplasm
  Function: Transaldolase involved in the non-oxidative phase in the pentose phosphate pathway. Catalyzes the reversible conversion of sedoheptulose-7-phosphate and D-glyceraldehyde 3-phosphate into erythrose-4-phosphate and beta-D-fructose 6-phosphate. Transaldolase is important for the balance of metabolites in the pentose-phosphate pathway.
  Evidence for the pathway: by sequence model

Sub-pathway: D-ribulose 5-phosphate from D-glucose 6-phosphate (oxidative stage)
Step 2 of 3: 6-phosphogluconolactonase, gene pgl (SBO_0654), UniProt Q324C4, EC 3.1.1.31
  6-phospho-D-glucono-1,5-lactone + H2O = 6-phospho-D-gluconate + H(+) [RHEA:12556]
  Evidence for the pathway: by sequence model

Pathway: pentose phosphate pathway (carbohydrate degradation) in Shigella boydii serotype 4 (strain Sb227).
